# serine/threonine-protein kinase KCC4
KEGG ortholog K18639
Symbol: KCC4
EC: 2.7.11.1

Pathways
Cell cycle - yeast (map04111)

Functional classification
KEGG Orthology (KO) > Brite Hierarchies > Protein families: metabolism > Protein kinases
KEGG Orthology (KO) > Brite Hierarchies > Protein families: signaling and cellular processes > Cytoskeleton proteins
Enzymes > 2. Transferases > 2.7  Transferring phosphorus-containing groups > 2.7.11  Protein-serine/threonine kinases > 2.7.11.1  non-specific serine/threonine protein kinase
Protein kinases > Serine/threonine kinases: CAMK group > CAMKL family
Cytoskeleton proteins > Eukaryotic cytoskeleton proteins > Septins > Septin associated proteins

Genes in model organisms
Saccharomyces cerevisiae (budding yeast): KCC4

References
Okuzaki D and Nojima H. Kcc4 associates with septin proteins of Saccharomyces cerevisiae. FEBS Lett 489:197-201 (2001) doi:10.1016/S0014-5793(01)02104-4
